Organism: Streptococcus dysgalactiae subsp. equisimilis GGS_124
Source: RegPrecise 3
Regulator type: RNA regulatory element
Size: 2 genes in 1 operons
Method: comparative genomics reconstruction; positions are relative to the first gene's start codon

Regulated operons:
- rplM-rpsI. Element: GTATTGTTTACCCCA... at -3 (score 53.9). Genes: rplM (SDEG_0277): LSU ribosomal protein L13p (L13Ae); rpsI (SDEG_0278): SSU ribosomal protein S9p (S16e).

Regulon: L13_leader regulon
Biological process: Ribosome biogenesis
Regulator family: RF00555
Regulog: L13_leader - Streptococcaceae
